Relations of Homo sapiens ZNF276 in Comparative Toxicogenomics Database, through Pathway Commons

ZNF276 is affected by Arsenic [PMID 25304211]; FR900359 [PMID 37730182]; N(alpha)-methyl-L-tryptophan [PMID 31054353]; aristolochic acid A [PMID 33212167]; bisphenol A [PMID 31601247]; coumarin [PMID 35688186]; cyclosporin A [PMID 25562108]; lead(0) [PMID 19921347]; sunitinib [PMID 31533062]; valproic acid [PMID 29154799].